RHEA:73819: choline(in) + 2 H(+)(out) = choline(out) + 2 H(+)(in)

Left side:
- choline (inside): CHEBI:15354; formula C5H14NO, charge 1; SMILES C[N+](C)(C)CCO
- 2 x H(+) [hydron] (outside): CHEBI:15378; formula H, charge 1; SMILES [H+]
Right side:
- choline (outside): CHEBI:15354; formula C5H14NO, charge 1; SMILES C[N+](C)(C)CCO
- 2 x H(+) [hydron] (inside): CHEBI:15378; formula H, charge 1; SMILES [H+]
Reaction SMILES (left to right): C[N+](C)(C)CCO.[H+].[H+]>>C[N+](C)(C)CCO.[H+].[H+]
Status: approved, transport across a membrane, chemically balanced.
Cross-references: Reactome R-HSA-6797956.3

Enzymes curated in Swiss-Prot (4 proteins, 4 organisms):
- Rattus norvegicus (Rat): Slc18a3, Vesicular acetylcholine transporter (Q62666; physiological direction left-to-right; experimental; PMID:15485505)
- Homo sapiens (Human): SLC18A3, Vesicular acetylcholine transporter (Q16572; physiological direction left-to-right; by similarity)
- Macaca fuscata fuscata (Japanese macaque): SLC18A3, Vesicular acetylcholine transporter (Q28487; physiological direction left-to-right; by similarity)
- Mus musculus (Mouse): Slc18a3, Vesicular acetylcholine transporter (O35304; physiological direction left-to-right; by similarity)

Literature: PMID:15485505
